Left side:
- emodin [emodin(1−)]: CHEBI:77659; formula C15H9O5, charge -1; SMILES Cc1cc(O)c2c(c1)C(=O)c1cc([O-])cc(O)c1C2=O
- ATP [ATP(4−)]: CHEBI:30616; formula C10H12N5O13P3, charge -4; SMILES Nc1ncnc2c1ncn2[C@@H]1O[C@H](COP(=O)([O-])OP(=O)([O-])OP(=O)([O-])[O-])[C@@H](O)[C@H]1O
- H2O [water]: CHEBI:15377; formula H2O, charge 0; SMILES O
Right side:
- emodin 3-O-phosphate [emodin 3-O-phosphate(2-)]: CHEBI:747547; formula C15H9O8P, charge -2
- AMP [adenosine 5'-monophosphate(2−)]: CHEBI:456215; formula C10H12N5O7P, charge -2; SMILES Nc1ncnc2c1ncn2[C@@H]1O[C@H](COP(=O)([O-])[O-])[C@@H](O)[C@H]1O
- phosphate [hydrogenphosphate]: CHEBI:43474; formula HO4P, charge -2; SMILES O=P([O-])([O-])O
- H(+) [hydron]: CHEBI:15378; formula H, charge 1; SMILES [H+]
Status: approved, chemically balanced.

These participants make up RHEA:88047: emodin + ATP + H2O = emodin 3-O-phosphate + AMP + phosphate + H(+)
Comment: Published in: Hsu, C., Tsai, H.Y., Chen, S.D., Chang, C.F. and Su, N.W. Molecular insights into a promiscuous dikinase catalyzing monophosphorylation of structurally diverse natural polyphenols. ACS Catalysis 15 (2025) 13179–13191. DOI:10.1021/acscatal.5c03147
